adhesion G protein-coupled receptor E1
KEGG ortholog K04591
Symbol: ADGRE1, EMR1

Functional classification:
  KEGG Orthology (KO) > Brite Hierarchies > Protein families: metabolism > Peptidases and inhibitors
  KEGG Orthology (KO) > Brite Hierarchies > Protein families: signaling and cellular processes > G protein-coupled receptors
  Peptidases and inhibitors > Mixed peptidases > Family P2
  G protein-coupled receptors > Adhesion receptor family > EGF-like module-containing mucin-like hormone receptor-like (EMR)

Genes in model organisms:
  Homo sapiens (human): ADGRE1
  Mus musculus (house mouse): Adgre1
  Rattus norvegicus (rat): Adgre1

Cross-references:
  TC: 9.A.14.6.1

References:
  Baud V et al. EMR1, an unusual member in the family of hormone receptors with seven transmembrane segments. Genomics 26:334-44 (1995) PMID:7601460
